Pathway: AMP biosynthesis via salvage pathway
Organism: Chlorobium phaeobacteroides (strain DSM 266 / SMG 266 / 2430)

Class: Purine metabolism

Sub-pathway: AMP from ADP
Step 1 of 1: Adenylate kinase, gene adk (Cpha266_1541), UniProt A1BGN6, EC 2.7.4.3
  AMP + ATP = 2 ADP [RHEA:12973]
  Location: Cytoplasm
  Function: Catalyzes the reversible transfer of the terminal phosphate group between ATP and AMP. Plays an important role in cellular energy homeostasis and in adenine nucleotide metabolism.
  Evidence for the pathway: by sequence model

Sub-pathway: AMP from adenine
Step 1 of 1: Adenine phosphoribosyltransferase, gene apt (Cpha266_0423), UniProt A1BDK4, EC 2.4.2.7
  AMP + diphosphate = 5-phospho-alpha-D-ribose 1-diphosphate + adenine [RHEA:16609]
  Location: Cytoplasm
  Evidence for the pathway: by sequence model
